lipid A-core oligosaccharide (Brucella) (cpd46763) in ModelSEED biochemistry

formula C168H307N8O64P2, charge -3, mass 3526.244; SMILES CCCCCCCCCCCCCCCC(=O)O[C@H](CCCCCCCCCCCCC)CC(=O)N[C@@H]1[C@@H](NC(=O)C[C@@H](CCCCCCCCC)OC(=O)CCCCCCCCCCCCCCC)[C@H](OC[C@H]2O[C@H](OP(=O)([O-])[O-])[C@H](NC(=O)C[C@@H](CCCCCCCCC)OC(=O)CCCCCCCCCCCCCCC)[C@@H](NC(=O)C[C@H](O)CCCCCCCCCCCCC)[C@@H]2O)O[C@H](CO[C@]2(C(=O)[O-])C[C@@H](O[C@]3(C(=O)[O-])C[C@@H](O[C@@H]4O[C@H](CO)[C@@H](O)[C@H](O)[C@H]4O)[C@@H](O)[C@@H]([C@H](O)CO)O3)[C@@H](O[C@@H]3O[C@H](CO)[C@@H](O)[C@H](O[C@@H]4O[C@H](CO[C@@H]5O[C@H](CO)[C@@H](O)[C@H](O)[C@H]5N)[C@@H](O[C@@H]5O[C@H](CO[C@@H]6O[C@H](CO)[C@@H](O)[C@H](O)[C@H]6[NH3+])[C@@H](O)[C@H](O)[C@H]5[NH3+])[C@H](O)[C@H]4[NH3+])[C@@H]3O)[C@@H]([C@H](O)CO)O2)[C@H]1OP(=O)([O-])[O-]; InChIKey LGJLZIMDFWENBB-AQAZCEPFSA-K

Synonyms: beta-Glc-(1->4)-Kdo-(2->4)-{beta-GlcN-(1->6)-beta-GlcN-(1->4)-[beta-GlcN-(1->6)]-beta-GlcN-(1->3)-alpha-Man-(1->5)}-Kdo-(2->6)-[lipid A]

MetaCyc CPD2B4Q-2

Formed in:
- UDP-glucosamine + beta-Glc-(1->4)-Kdo-(2->4)-{beta-GlcN-(1->4)-[beta-GlcN-(1->6)]-beta-GlcN-(1->3)-alpha-Man-(1->5)}-Kdo-(2->6)-[lipid A] (Brucella) <=> UDP + H+ + lipid A-core oligosaccharide (Brucella) (rxn59846)
Consumed in:
- Brucella abortus O antigen (A form) + lipid A-core oligosaccharide (Brucella) <=> H+ + Bactoprenyl diphosphate + lipopolysaccharide (Brucella abortus) (rxn58907)